D-lactate dehydrogenase_ (ldhA, b1380, UniProt P52643); also called D-LDH, Fermentative lactate dehydrogenase

Organism: Escherichia coli K-12 MG1655
EC: 1.1.1.28
General function: Involved in oxidoreductase activity, acting on the CH-OH group of donors, NAD or NADP as acceptor
Specific function: Fermentative lactate dehydrogenase

Pathways:
Microbial metabolism in diverse environments (ec01120); Pyruvate metabolism (ec00620)

Metabolites:
D-Lactic acid; Hydrogen ion; NAD; NADH; Pyruvic acid

Gene Ontology:
Function: binding; catalytic activity; cofactor binding; NAD or NADH binding; nucleotide binding; oxidoreductase activity; oxidoreductase activity, acting on CH-OH group of donors; oxidoreductase activity, acting on the CH-OH group of donors, NAD or NADP as acceptor
Process: metabolic process

References:
PMID 9097039, PMID 9278503, PMID 9025293, PMID 8349564, PMID 16738553